Hipk2 (MGI:MGI:1314872)
GO-CAM causal activity model. Organism: Mus musculus.

Annotated activities:
- Hipk2 acts causally upstream of or within anterior/posterior pattern specification (occurs in neural tube) [genetic interaction: PMID 16537918]
- Hipk2 acts causally upstream of or within voluntary musculoskeletal movement [mutant phenotype: PMID 17159989]
- Hipk2 acts causally upstream of or within anterior/posterior pattern specification (occurs in rhombomere 6) [genetic interaction: PMID 16537918]
- Hipk2 acts causally upstream of or within positive regulation of transcription by RNA polymerase II (input MGI:3616404) [genetic interaction: PMID 17159989]
- Hipk2 acts causally upstream of or within positive regulation of protein phosphorylation [genetic interaction: PMID 20360400]
- Hipk2 acts causally upstream of or within negative regulation of neuron apoptotic process [mutant phenotype: PMID 17159989]
- Hipk2 acts causally upstream of or within smoothened signaling pathway (occurs in mesodermal cell; occurs in trunk paraxial mesenchyme) [genetic interaction: PMID 16537918]
- Hipk2 acts causally upstream of or within intrinsic apoptotic signaling pathway in response to DNA damage by p53 class mediator (occurs in fibroblast) [genetic interaction: PMID 16537918]
- Hipk2 acts causally upstream of or within adult locomotory behavior [mutant phenotype: PMID 17159989]
- Hipk2 acts causally upstream of or within positive regulation of cell population proliferation [genetic interaction: PMID 16537918]
- Hipk2 acts causally upstream of or within transforming growth factor beta receptor signaling pathway [mutant phenotype: PMID 17159989]
- Hipk2 acts causally upstream of or within adult walking behavior [mutant phenotype: PMID 17159989]
- Hipk2 has protein binding; input Pou4f1 [physical interaction: PMID 15492043]
- Hipk2 has protein binding; input Axin1 [physical interaction: PMID 15526030]
- Hipk2 has protein binding; input Trp53 [physical interaction: PMID 15526030]
- Hipk2 has protein binding; input Spn [physical interaction: PMID 20360400]
- Hipk2 has protein serine/threonine kinase activity [sequence alignment: PMID 10919273]
Other statements:
- Hipk2 (located in PML body) [author statement supported by traceable reference: PMID 12529400]
- Hipk2 (located in cytoplasm) [direct assay: PMID 11078605]